Automatic matches of the figure's words to Homo sapiens gene names (unchecked): CHAC1, GPX4, SDC1, RIPK1, RIPK3, MLKL, BAX, APAF1, SLC7A11

Caption: The crosstalk between ferroptosis and apoptosis, necroptosis, autophagy-dependent cell death and pyroptosis. a.The crosstalk between ferroptosis and apoptosis. Starvation and treatment of gallic acid and irradiation lead to upregulated ROS, and ROS in turn induces apoptosis and ferroptosis (via lipid ROS). ROS is decreased by TRIP-Br1, which is inhibited by the PI3K/Akt pathway. PUFAs induce ferroptosis in the form of lipid ROS, as well as apoptosis via the PPARγ/SDC-1 pathway. The lipid ROS is reduced by GPX4 and GSH, which are inhibited by DT in danshen and PEITC, respectively. DT and PEITC also induce apoptosis. P53 induces ferroptosis by inhibiting SLC7A11 and apoptosis by regulating genes such as BAX, APAF-1, PUMA, p53AIP1, PIDD and NOXA. b. Cystine starvation induces a decrease in GSH and subsequent increase in intracellular ROS, which triggers ferroptosis. The increased ROS also induces necroptosis via the RIPK1/RIPK3/MLKL pathway. TRIP-Br1 suppresses ferroptosis and necroptosis by inhibiting ROS production. In addition, MLKL upregulates CHAC1 via the GCN2/eIF2α/ATF4 pathway, and CHAC1 decreases the level of GSH. Upregulated RIPK3 causes breast cancer cells to rely on cystine and undergo necroptosis and ferroptosis upon cystine deprivation. c. Siramesine and lapatinib induce both ferroptosis and autophagy by upregulating cellular ROS. d DHA triggers both ferroptosis and pyroptosis in breast cancer cells.
Paper: Targeting ferroptosis in breast cancer. Zhaoqing Li, et al. Biomark Res. 2020;8:58. PMC7643412, F4
Pathway figure: Crosstalk between ferroptosis and apoptosis, necroptosis, autophagy-dependent cell death and pyroptosis
